Reaction: Extracellular lipopolysaccharide group O:53 with a short O antigen polysaccharide + undecaprenyl diphosphate = Periplasmic lipopolysaccharide group O:53 with a short O antigen polysaccharide + Core oligosaccharide lipid A
Not balanced or not checked.
Compounds:
- Extracellular lipopolysaccharide group O:53 with a short O antigen polysaccharide (MNXM1092161; biggM:LPS53_VL)
- undecaprenyl diphosphate (MNXM1364680; chebi:53042), C55H92O7P2, charge 0, SMILES CC(C)=CCCC(C)=CCCC(C)=CCCC(C)=CCCC(C)=CCCC(C)=CCCC(C)=CCCC(C)=CCCC(C)=CCCC(C)=CCCC(C)=CCOP(=O)(O)OP(=O)(O)O
- Periplasmic lipopolysaccharide group O:53 with a short O antigen polysaccharide (MNXM1092369; biggM:OA53_VL)
- Core oligosaccharide lipid A (MNXM47647; biggM:colipa), C176H307N2O100P4, charge -7, SMILES CCCCCCCCCCCCCC(=O)OC(CCCCCCCCCCC)CC(=O)OC1C(NC(=O)CC(CCCCCCCCCCC)OC(=O)CCCCCCCCCCC)C(OCC2OC(OP(=O)([O-])O)C(NC(=O)CC(O)CCCCCCCCCCC)C(OC(=O)CC(O)CCCCCCCCCCC)C2O)OC(COC2(C(=O)[O-])CC(OC3(C(=O)[O-])CC(OC4(C(=O)[O-])CC(O)C(O)C(C(O)CO)O4)C(OC4OC(C)C(O)C(O)C4O)C(C(O)CO)O3)C(OC3OC(C(O)CO)C(OP(=O)([O-])O)C(OC4OC(C(O)COC5OC(C(O)CO)C(O)C(O)C5O)C(OP(=O)([O-])O)C(OC5OC(COC6OC(CO)C(O)C(O)C6O)C(O)C(OC6OC(CO)C(O)C(O)C6OC6OC(COC7OC(C(O)CO)C(O)C(O)C7O)C(O)C(O)C6O)C5O)C4O)C3O)C(C(O)CO)O2)C1OP(=O)([O-])O

The same reaction in each source database:
- BiGG: H+ + Undecaprenyl diphosphate + Extracellular lipopolysaccharide group O:53 with a short O antigen polysaccharide = Core oligosaccharide lipid A + Periplasmic lipopolysaccharide group O:53 with a short O antigen polysaccharide

Names: Very long O-antigen consisting of 100 repeat units group O:53 to lipopolysaccharide ligase

Source identifiers: BiGG OA53LVL
MetaNetX MNXR160021
